fipronil
Oryzias latipes, Comparative Toxicogenomics Database, MeSH C082360

Effects on cell and tissue processes:
- [fipronil affects the susceptibility to Testosterone] which results in increased negative regulation of intracellular estrogen receptor signaling pathway, in Tissues (PMID 28728110)
